KEGG enrichment analysis of the SGNI targets
Shuganning Injection
Suppresses Apoptosis for Protecting
Against Cantharidin-Induced Liver Injury by Network Pharmacology and
Experiment Validation. Xiaotong Duan, et al. ACS Omega. 2024 Mar 26;9(12). PMC10976354, F2

KEGG enrichment analysis of the SGNI targets. (A) KEGG annotation of target genes. The number of genes enriched in each KEGG term is shown as the circle size, and the p-value is shown as different colors. (B) KEGG relational regulatory network. This network shows the relationship between the enriched 15 pathways and 33 genes, and the size of the graph shows the number of pathways or genes connected. (C) Important genes are mainly distributed in the apoptosis signaling pathway. Arrows represent the activation effect; T-arrows represent the inhibition effect. The red nodes are the intersection genes

Automatic matches of the figure's words to Homo sapiens gene names (unchecked): RARA, TNF, DAXX, JUN, PTEN, BCL2, BAX, ACE, CAD, CASP9, BID, CASP2, APP, ATM, AR
